# Sfn (stratifin)

Organism: Mus musculus
Source: PhosphoSitePlus regulatory sites

Modified sites with a known effect (1):
- S186 phosphorylation: FHYEIANsPEEAISL | domain 14-3-3 | function: molecular association, regulation | protein binding: Abl (disrupted) | PMID 19220809

Protein type: Adaptor/scaffold
UniProt: O70456
